Organism: Homo sapiens
Location: Membrane; Multi-pass membrane protein
General function: Signal transduction mechanisms
Specific function: Isoform GARP2 is a high affinity rod photoreceptor phosphodiesterase (PDE6)-binding protein that modulates its catalytic properties:it is a regulator of spontaneous activation of rod PDE6, thereby serving to lower rod photoreceptor 'dark noise' and allowing these sensory cells to operate at the single photon detection limit
Domains: cNMP_binding (PF00027)

Associated metabolites
Cyclic AMP

References
PMID 15616553, PMID 15195096, PMID 7682292, PMID 7590744, PMID 8766832, PMID 9535905, PMID 10717482, PMID 16407240, PMID 16280326, PMID 11379879

Protein: Cyclic nucleotide-gated cation channel beta-1 (gene CNGB1, UniProt Q14028, HMDBP10837, locus 16q13); also called CNG channel 4, CNG channel beta-1, CNG-4, CNG4, Cyclic nucleotide-gated cation channel 4, Cyclic nucleotide-gated cation channel gamma, Cyclic nucleotide-gated cation channel modulatory subunit, Cyclic nucleotide-gated channel beta-1, GARP, Glutamic acid-rich protein